MNXR199779: reaction in the MetaNetX namespace

Reaction: diphosphate + (L-tryrosyl)adenylate = H(+) + ATP + L-tyrosine
Mass and charge balanced.
Compounds:
- diphosphate (MNXM11; chebi:33019), HO7P2, charge -3, SMILES [H]OP(=O)([O-])OP(=O)([O-])[O-]
- (L-tryrosyl)adenylate (MNXM1559684; metacycM:CPD-25513), C19H23N6O9P, charge 0, SMILES NC1=C2N=CN([C@@H]3O[C@H](COP(=O)([O-])OC(=O)[C@@H]([NH3+])CC4=CC=C(O)C=C4)[C@@H](O)[C@H]3O)C2=NC=N1
- H(+) (MNXM1; mnx:PROTON), H, charge 1, SMILES [H+]
- ATP (MNXM3; chebi:30616), C10H12N5O13P3, charge -4, SMILES NC1=NC=NC2=C1N=CN2[C@@H]1O[C@H](COP(=O)([O-])OP(=O)([O-])OP(=O)([O-])[O-])[C@@H](O)[C@H]1O
- L-tyrosine (MNXM76; chebi:58315), C9H11NO3, charge 0, SMILES [NH3+][C@@H](CC1=CC=C(O)C=C1)C(=O)[O-]

The same reaction in each source database:
- MetaCyc RXN-23088: L-tyrosine + ATP + H+ => (L-tryrosyl)adenylate + diphosphate
